Kinetic measurements of one enzymatic reaction
Pseudomonas denitrificans: hydrogenobyrinic acid a,c-diamide synthase (glutamine-hydrolysing) (EC 6.3.5.9), cobB (P21632). Source: Purification and characterization of cobyrinic acid a,c-diamide synthase from Pseudomonas denitrificans (PMID 2172209).
  - forward direction; cofactor Mg2+; rate law Sequential; recombinant; pH 7.6, 30 °C; concentration(ATP) 0.002 M, concentration(Mg2+) 0.005 M, Km(L-Glutamine) 2.03e-05 M, Km(Hydrogenobyrinate c-monoamide) 2.1e-07 M, Vmax 1.594e-07 mol s^-1 g^-1, Km(ATP) 3.02e-05 M, concentration(L-Glutamine) 0.002 M

Reaction: ATP + H2O + L-Glutamine + Hydrogenobyrinate c-monoamide <-> ADP + Phosphate + L-Glutamate + Hydrogenobyrinate a,c diamide (SABIO-RK)
MetaNetX Reaction: MNXR172533